Pathway figure: Differential Transcription of Fathead Minnow Immune-related Genes Following Infection with Frog virus 3, an Emerging Pathogen of Ectothermic Vertebrates
Paper: PMC4046121
Automatic matches of the figure's words to Homo sapiens gene names (unchecked): SKI, SMAD6, GRB2, TRAF6, SMAD7, SMURF2, TAB1, TFE3, VDR, HOXC8, RUNX2, FOXH1, HDAC1, TLX2, GSC, NODAL, PITX2
